MNXR154998: Transport of 12 (13)-Epome, Diffusion

Reaction: (12R,13S)-epoxy-(9Z)-octadecenoate [side 1] = (12R,13S)-epoxy-(9Z)-octadecenoate [side 2]
Mass and charge balanced. Transport between compartments.
Compounds:
- (12R,13S)-epoxy-(9Z)-octadecenoate (MNXM91839; chebi:194416), C18H31O3, charge -1, SMILES CCCCC[C@@H]1O[C@@H]1C/C=C\CCCCCCCC(=O)[O-]

The same reaction in each source database:
- BiGG C14826td (Transport of 12 (13)-Epome, Diffusion): 12(13)-EpOME [extracellular] = 12(13)-EpOME [cytosol]
- BiGG EX_C14826_e (Exchange of 12 (13)-Epome): 12(13)-EpOME [model boundary] = 12(13)-EpOME [extracellular]
- VMH C14826td: 12(13)-EpOME [cytosol] => 12(13)-EpOME [extracellular]
